Protein: Tacc3 (transforming, acidic coiled-coil containing protein 3)
Species: Mus musculus
Database: PhosphoSitePlus regulatory sites
Protein type: Cell cycle regulation
UniProt: Q9JJ11

Modified sites with a known effect (1):
- S347 phosphorylation: ESAWRKQsLYVKFDP | function: intracellular localization | process: cell cycle regulation | PMID 20838383
